Pathway figure: High matrix stiffness triggers the YAP-OPA1-TET1/3 loop to drive chemoresistance via enhanced nuclear-mitochondrial communication
Paper: High matrix stiffness triggers the YAP-OPA1-TET1/3 loop to drive chemoresistance via enhanced nuclear-mitochondrial communication. Peng Wu, et al. iScience. 2025 Dec 19;28(12). PMC12682049, F9
Text mining of the figure suggests these Homo sapiens genes: ILK, OPA1, TET1

Caption: Matrix stiffness triggers the YAP-OPA1-TET1/3 loop to drive chemoresistance via nuclear-mitochondrial communicationHigh matrix stiffness activates YAP, leading to dysregulation of the Hippo signaling pathway, which subsequently upregulates the expression of OPA1 and induces mitochondrial fusion. Furthermore, mitochondrial fusion is followed by a reprogramming of glutamine metabolic pathways. The metabolite α-KG generated from glutamine metabolism activates the DNA demethylases TET1 and TET3, resulting in epigenetic modifications of YAP downstream targets and further exacerbating Hippo pathway dysregulation. Thus, the YAP-OPA1-TET1/3 loop triggered by high matrix stiffness mediates a positive feedback loop in nuclear-mitochondrial communication, which, in turn, drives chemoresistance
